etnppl (ZFIN:ZDB-GENE-040426-1133)
GO-CAM causal activity model. Organism: Danio rerio.

Annotated activities:
- etnppl acts causally upstream of or within embryonic hemopoiesis [PMID 16089502]